Organism: Gallus gallus
Source: miRTarBase
Content: experimentally tested microRNA to target interactions; genes are those of the organism named

Repressed targets with strong evidence (3):
- RBPJ (recombination signal binding protein for immunoglobulin kappa J region): Luciferase reporter assay, Microarray (site GACCAAGGAACUUGUAUAAGCUU, GACCAAGGAACUUGUAAUUCCUU); PMID 26655730
- PDCD4 (programmed cell death 4): Flow, qRT-PCR, Western blot; PMID 23055556
- SOX6 (SRY-box 6): Luciferase reporter assay, Microarray; PMID 26655730

microRNA: gga-miR-21-5p
